A biochemical reaction

Equation:
7alpha,12alpha-Dihydroxy-5beta-cholestan-3-one + NADP+ <=> 4-Cholesten-7alpha,12alpha-diol-3-one + NADPH + H+

Compounds:
  NADPH (C00005, C21H30N7O17P3)
  NADP+ (C00006, C21H29N7O17P3)
  H+ (C00080, H)
  7alpha,12alpha-Dihydroxy-5beta-cholestan-3-one (C05453, C27H46O3)
  4-Cholesten-7alpha,12alpha-diol-3-one (C17339, C27H44O3)

Substrate-product pairs:
  NADPH / NADP+ (RC00001)
  7alpha,12alpha-Dihydroxy-5beta-cholestan-3-one / 4-Cholesten-7alpha,12alpha-diol-3-one (RC00145)

Pathways:
  Primary bile acid biosynthesis (map00120)
  Metabolic pathways (map01100)

Modules:
  Bile acid biosynthesis, cholesterol => cholate/chenodeoxycholate (M00104)

Name of this reaction: 7alpha,12alpha-dihydroxy-5beta-cholestan-3-one:NADP+ delta4-oxidoreductase
KEGG reaction R04823

Enzymes:
  Delta4-3-oxosteroid 5beta-reductase (EC 1.3.1.3)

Orthologs:
  3-oxo-5-beta-steroid 4-dehydrogenase (AKR1D1, K00251): human AKR1D1
